Pathway figure: NLRP3, NLRC5, NLRP7, AIM2 and other inflammasome-like signaling is activated in response to S
Paper: Inflammasome activation can mediate tissue-specific pathogenesis or protection in S. aureus infection. Jason H. Melehani, et al. Curr Top Microbiol Immunol. ;397:257-282. PMC5145311, F2
Automatic matches of the figure's words to Homo sapiens gene names (unchecked): LTA, TLR2, CTSB, NLRP3, AIM2, NLRP7, NLRC5
Automatic matches of the figure's words to Mus musculus gene names (unchecked): Lta, Tlr2, Ctsb, Nlrp3, Aim2, Nlrc5

Caption: NLRP3, NLRC5, NLRP7, AIM2 and other inflammasome-like signaling is activated in response to S. aureus. Activation of inflammasome signaling typically proceeds in two steps. First, TLRs engage PAMPS to prime inflammasome signaling. S. aureus lipoteichoic acid (LTA), a major constituent of the cell wall of Gram-positive bacteria binds TLR2. TLR signaling activates NF-κB-mediated transcription of pro-IL-1β and also triggers post-translational modifications of the inflammasome signaling pathway. Activation of the NLRP3 inflammasome occurs through pore-mediated and phagocytosis-mediated processes. PFTs and Hlb damage the plasma membrane and cause potassium efflux necessary for inflammasome activation. PVL-induced NLRP3 inflammasome signaling requires CTSB activation. PVL, Hla and LukAB also promote Caspase 1-independent cell death. PFTs may also destabilize lysophagosomes during phagocytosis of S. aureus. In particular, LukAB has been shown to bind CD11b on the phagosomal membrane to promote S. aureus escape. This triggers NLRP3-dependent cytokine secretion and NLRP3-independent cell death. Lysophagosomal rupture is thought to lead to CTSB leakage into the cytoplasm, though this has not been shown directly with S. aureus. A variety of other inflammasomes have also been implicated in sensing S. aureus. NLRC5 binds to NLRP3 and enhances cytokine secretion. NLRP7 and its ATP-binding activity are required for Caspase 1 activation in response to S. aureus. AIM2 is activated in response to S. aureus central nervous system abscess formation, though it isn't clear if AIM2 is sensing S. aureus or a danger-associated molecular pattern resulting from S. aureus infection. PSMs also trigger secretion of IL-1β and IL-18, but through a Caspase 1-independent mechanism.
